Reaction: EI + HPr-His15-phosphate = phosphate-EI + HPr
Not balanced or not checked.

The same reaction in each source database:
- ModelSEED: HPr + phosphate-EI = HPr-His15-phosphate + EI

Names: rbs_510

Source identifiers: ModelSEED rxn11164
MetaNetX MNXR136524
